Curated chemical-gene interactions, Comparative Toxicogenomics Database
Organism: Cavia

Effects on cell and tissue processes:
- the compound affects monoatomic ion transport, in Myocytes, Cardiac, Cells, Cultured (PMID 12542896)

Compound: cyclo(tryptophyl-prolyl) (MeSH C118539)
